Reaction: (S)-methylmalonyl-CoA (MNXM1107904) + 2 NADPH (MNXM738702) + Methyl behenic acid (MNXM7525) = CO2 (MNXM13) + 2 NADP(+) (MNXM5) + CoA (MNXM727276) + Dimethyl lignoceric acid (MNXM7310) + H2O (WATER)
Not balanced or not checked.

The same reaction in each source database:
- BiGG: CO2 CO2 + Coenzyme A + H2O H2O + 2 Nicotinamide adenine dinucleotide phosphate + Dimethyl lignoceric acid = 3 H+ + (S)-Methylmalonyl-CoA + 2 Nicotinamide adenine dinucleotide phosphate - reduced + Methyl behenic acid
- ModelSEED: 2 NADPH + 3 H+ + D-methylmalonyl-CoA + methyl behenic acid = H2O + 2 NADP + CoA + CO2 + dimethyl lignoceric acid

Names: fatty acid synthase - di-methyl lignoceric acid; FASm240

Source identifiers: BiGG FASm240, ModelSEED rxn10725
MetaNetX MNXR99437
